TOP2A (topoisomerase (DNA) II alpha 170kDa)
Signalling relations curated in SPIKE. Organism: Homo sapiens.

- Member of: TOP2A-dsDNA (complex)
- Upstream: CK2 regulates (effect not stated) TOP2A by phosphorylation [Filhol 2009, PMID 19387551] [Litchfield 2003, PMID 12396231]
- Upstream: ATR regulates (effect not stated) TOP2A by phosphorylation. QIN [Mu 2007, PMID 17478428]
- Upstream: NF-Y activates (+) TOP2A by transcription regulation [Coustry 2001, PMID 11514576] [Hu 2002, PMID 12149265] [Hu 2000, PMID 10660616]
- Upstream: CK2 activates (+) TOP2A by phosphorylation [Escargueil 2007, PMID 17212588]
- Upstream: UHRF1 activates (+) TOP2A by transcription regulation [Hopfner 2002, PMID 12530060] [Hopfner 2000, PMID 10646863]
- Interacts with: CK2 (IP) [PMID 15951851]; DDX21 (Y2H) [PMID 17145710]; CTNNB1 (Y2H) [PMID 17983804]; RGPD2 (IP) [PMID 18394993]; TOP1 (Y2H) [PMID 17145710]; PIN1 (IP) [PMID 11940573, 16713569, 19377505]; TP53 (IP) [PMID 16713569, 19377505]